Subunit: TLR8
Organism: Homo sapiens

Complexes listed under this subunit:
TLR8 x2 [PDB; PDB:6zjz, PDB:9mhy, PDB:5z15, PDB:5wyz, PDB:6kya, PDB:3w3l, PDB:7r53, PDB:4r07]